Causal activity model. Organism: Mus musculus.

1. activity of Traj18 [mutant phenotype: PMID 26423156]
   part of: NK T cell differentiation [PMID 26423156]

Gene products: Traj18

Model: Traj18 PMID:26423156